Organism: Mycolicibacterium gilvum (strain PYR-GCK) (Mycobacterium gilvum (strain PYR-GCK))

Sub-pathway: protein N(6)-(lipoyl)lysine from octanoyl-[acyl-carrier-protein]
Step 1 of 2: Octanoyltransferase, gene lipB (Mflv_2933), UniProt A4TBJ9, EC 2.3.1.181
  octanoyl-[ACP] + L-lysyl-[protein] = N(6)-octanoyl-L-lysyl-[protein] + holo-[ACP] + H(+) [RHEA:17665]
  Location: Cytoplasm
  Evidence for the pathway: by sequence model
Step 2 of 2: Lipoyl synthase, gene lipA (Mflv_2932), UniProt A4TBK7, EC 2.8.1.8
  [[Fe-S] cluster scaffold protein carrying a second [4Fe-4S](2+) cluster] + N(6)-octanoyl-L-lysyl-[protein] + 2 oxidized [2Fe-2S]-[ferredoxin] + 2 S-adenosyl-L-methionine + 4 H(+) = [[Fe-S] cluster scaffold protein] + N(6)-[(R)-dihydrolipoyl]-L-lysyl-[protein] + 4 Fe(3+) + 2 hydrogen sulfide + 2 5'-deoxyadenosine + 2 L-methionine + 2 reduced [2Fe-2S]-[ferredoxin] [RHEA:16585]
  Cofactors: [4Fe-4S] cluster
  Location: Cytoplasm
  Function: Catalyzes the radical-mediated insertion of two sulfur atoms into the C-6 and C-8 positions of the octanoyl moiety bound to the lipoyl domains of lipoate-dependent enzymes, thereby converting the octanoylated domains into lipoylated derivatives.
  Evidence for the pathway: by sequence model

Pathway: protein lipoylation via endogenous pathway (protein modification) in Mycolicibacterium gilvum (strain PYR-GCK) (Mycobacterium gilvum (strain PYR-GCK)).
